Reaction: urea [side 1] + Na(+) [side 1] = urea [side 2] + Na(+) [side 2]
Mass and charge balanced. Transport between compartments.
Compounds:
- urea (MNXM117; chebi:16199), CH4N2O, charge 0, SMILES [H]N([H])C(=O)N([H])[H]
- Na(+) (MNXM27; chebi:29101), Na, charge 1, SMILES [Na+]

The same reaction in each source database:
- BiGG: Sodium [cytosol] + Urea CH4N2O [cytosol] = Sodium [extracellular] + Urea CH4N2O [extracellular]
- BiGG: Urea CH4N2O [mitochondrion] + Sodium [mitochondrion] = Sodium [cytosol] + Urea CH4N2O [cytosol]
- ModelSEED: Urea [outside] + Na+ [outside] = Urea [inside] + Na+ [inside]
- ModelSEED: Urea [inside] + Na+ [inside] = Urea [outside] + Na+ [outside]

Names: Urea active transporter, extracellular; Urea active transporter, mitochondrial; R_UREAt; Urea active transporter; R_UREAtm

Source identifiers: BiGG UREAt_1, BiGG UREAtm_1, ModelSEED rxn34450, ModelSEED rxn34539
MetaNetX MNXR105157
